POLD4: pathway-derived functional interactions
Reactome functional interaction network. Organism: Homo sapiens.

POLD4 acts on [catalysis, same complex, shared input] PCNA, POLA1, POLA2, PRIM1, PRIM2, RPA1, RPA2, RPA3.
POLD4 acts on and is acted on by [activation, catalysis, same complex, shared input] RPS27A, UBA52, UBB, UBC.
POLD4 acts on and is acted on by [catalysis, same complex, shared input] POLD1, POLD2, POLD3.
POLD4 is acted on by [activation, catalysis] WRN.
POLD4 is acted on by [activation] PCLAF.
POLD4 is acted on by [catalysis, same complex, shared input] FEN1, LIG1.
POLD4 is acted on by [catalysis] BLM, LIG3, XRCC1.
POLD4 is functionally linked, without direction, to [same complex, shared input] ACD, APEX1, AQR, CCNH, CDK7, CHD1L, CUL4A, CUL4B, DDB1, DDB2, DNA2, DTL, ERCC1, ERCC2, ERCC3, ERCC4, ERCC5, ERCC6, ERCC8, GTF2H1, GTF2H2, GTF2H3, GTF2H4, GTF2H5, ISY1, MNAT1, PARP1, POLR2A, POLR2B, POLR2C, POLR2D, POLR2E, POLR2F, POLR2G, POLR2H, POLR2I, POLR2J, POLR2K, POLR2L, POT1, PPIE, PRPF19, RAD18, RBX1, RFC1, RFC2, RFC3, RFC4, RFC5, TCEA1, TERF1, TERF2, TERF2IP, TINF2, UBE2B, USP7, UVSSA, XAB2, XPA, ZNF830.
POLD4 is functionally linked, without direction, to [shared input] POLB.